ptger4c (ZFIN:ZDB-GENE-070705-128)
GO-CAM causal activity model. Organism: Danio rerio.

Annotated activities:
- ptger4c has prostaglandin E receptor activity [direct assay: PMID 23770421]